One subsystem of OptFlux repository model iRsp1095, a genome-scale metabolic model of an organism that the file does not name: 1 reaction.

- L-Lysine <=> (3S)-3,6-Diaminohexanoate in the cytosol. L-lysine 2,3-aminomutase, no gene assigned.

Subsystem: Lysine degradation